Reaction: NADP(+) + (-)-thujan-3-ol = (S)-(-)-citronellal + NADPH
Not balanced or not checked.
Compounds:
- NADP(+) (MNXM5; chebi:58349), C21H25N7O17P3, charge -3, SMILES NC(=O)C1=CC=C[N+]([C@@H]2O[C@H](COP(=O)([O-])OP(=O)([O-])OC[C@H]3O[C@@H](N4C=NC5=C4N=CN=C5N)[C@H](OP(=O)([O-])[O-])[C@@H]3O)[C@@H](O)[C@H]2O)=C1
- (-)-thujan-3-ol (MNXM97633; metacycM:CPD-14065), C10H18O, charge 0, SMILES CC(C)[C@]12C[C@H](O)[C@H](C)[C@@H]1C2
- (S)-(-)-citronellal (MNXM6560; chebi:368), C10H18O, charge 0, SMILES CC(C)=CCC[C@H](C)CC=O
- NADPH (MNXM738702; chebi:57783), C21H26N7O17P3, charge -4, SMILES NC(=O)C1=CN([C@@H]2O[C@H](COP(=O)([O-])OP(=O)([O-])OC[C@H]3O[C@@H](N4C=NC5=C4N=CN=C5N)[C@H](OP(=O)([O-])[O-])[C@@H]3O)[C@@H](O)[C@H]2O)C=CC1

The same reaction in each source database:
- ModelSEED: NADP + H+ + (-)-thujan-3-ol = NADPH + (S)-(-)-Citronellal

Names: alcohol dehydrogenase [NAD(P)+]; ALCOHOL-DEHYDROGENASE-NADP+-RXN.c.metaexp.CPD-14065_CPD-7986_NADP_NADPH; alcohol dehydrogenase [NAD(P)]; alcohol:NAD(P)+ oxidoreductase; aldehyde reductase (NADPH/NADH); retinal reductase; alcohol dehydrogenase [NAD(P)(+)]
EC numbers: 1.1.1.71 (alcohol dehydrogenase [NAD(P)(+)])
Source identifiers: ModelSEED rxn36004
MetaNetX MNXR181339
